Organism: Homo sapiens
Source: UniProt tissue, tissue

Members (6):
1. FAM171A1, SLC10A1, SLC22A11, SLCO1A2, SLCO2B1, SLCO4A1

Category: Placental trophoblasts